UMP biosynthesis via salvage pathway in Caldanaerobacter subterraneus subsp. tengcongensis (strain DSM 15242 / JCM 11007 / NBRC 100824 / MB4) (Thermoanaerobacter tengcongensis)

Class: Pyrimidine metabolism

Sub-pathway: UMP from uracil
Step 1 of 1: Uracil phosphoribosyltransferase, gene upp (TTE0147), UniProt Q8RD94, EC 2.4.2.9
  UMP + diphosphate = 5-phospho-alpha-D-ribose 1-diphosphate + uracil [RHEA:13017]
  Cofactors: Mg(2+)
  Regulation: Allosterically activated by GTP.
  Function: Catalyzes the conversion of uracil and 5-phospho-alpha-D-ribose 1-diphosphate (PRPP) to UMP and diphosphate.
  Evidence for the pathway: by sequence model
